Organism: Homo sapiens

Regulation collected from pathway and interaction resources:
1. CD53 (Leukocyte surface antigen CD53) acts on [this gene product] [Cellinker, HuRI; PMID 22624718]
2. CD81 (CD81 antigen) acts on [this gene product] [Cellinker; PMID 22624718]
3. CD82 (CD82 antigen) acts on [this gene product] [Cellinker; PMID 22624718]
4. HLA-DRA (HLA class II histocompatibility antigen, DR alpha chain) acts on [this gene product] [Cellinker; PMID 8119731]
5. HLA-DRB1 (HLA class II histocompatibility antigen, DRB1 beta chain) acts on [this gene product] [Cellinker; PMID 8119731]

Intercellular roles and location: adhesion, cell adhesion, cell surface, extracellular, plasma membrane, plasma membrane transmembrane, receptor, transmembrane

Target: CD37
Identifier: P11049
Protein name: Leukocyte antigen CD37